# ribosome maturation factor RimP
KEGG ortholog K09748
Symbol: rimP

[Functional classification]
  KEGG Orthology (KO) > Brite Hierarchies > Protein families: genetic information processing > Ribosome biogenesis
  Ribosome biogenesis > Prokaryotic type > Other maturation factors

[Genes in model organisms]
  Escherichia coli K-12 MG1655: rimP
  Bacillus subtilis subsp. subtilis 168: ylxS
  Mycobacterium tuberculosis H37Rv: Rv2842c
  Pseudomonas aeruginosa PAO1: PA4746
  Synechocystis sp. PCC 6803: slr0742

[Cross-references]
  COG: COG0779

[References]
  Nord S et al. The RimP protein is important for maturation of the 30S ribosomal subunit. J Mol Biol 386:742-53 (2009) doi:10.1016/j.jmb.2008.12.076
